lumpazi (ZFIN:ZDB-GENE-070117-2185)
Organism: Danio rerio
Type: Gene Ontology causal activity model

Annotated activities:
- ZDB-GENE-070117-2185 acts causally upstream of or within liver development [mutant phenotype: PMID 9007249]